Caption: The reaction normally catalyzed by ArgC and replaced by ProA* in the parental strain is indicated by the red dotted line. The green and red lines indicate allosteric activation and inhibition, respectively.
Paper: Mutations that improve efficiency of a weak-link enzyme are rare compared to adaptive mutations elsewhere in the genome. Andrew B Morgenthaler, et al. eLife. 2019;8:e53535. PMC6941894, F2
Pathway figure: E383A ProA (ProA*) replaces ArgC in the arginine synthesis pathway in ∆argC proA* E. coli, but is the bottleneck in the pathway due to its poor catalytic activity
